Caption: Potential methods to inhibit inflammation in COVID‐19 patients. Infection with severe acute respiratory syndrome coronavirus 2 (SARS‐CoV‐2) activates cytokine signaling and induces inflammation and cytokine storms. Colchicine, tocilizumab, siltuximab, anakinra, canakinumab, and baricitinib can inhibit the transduction of cytokine signaling in different ways. Colchicine inhibits the production of interleukin‐1β (IL‐1β). Tocilizumab binds to the interleukin 6 receptor (IL‐6R) to prevent the function of IL‐6. Siltuximab acts by targeting IL‐6. Anakinra targets IL‐1R to inhibit inflammation. Canakinumab is an anti‐IL‐1β antibody that can block transduction. Baricitinib inhibits the JAK/STAT pathway, which mediates cytokine signaling. Furthermore, baricitinib interacts with adaptor‐associated protein kinase 1 (AAK1) to inhibit the entry of SARS‐CoV‐2.
Paper: Promising Immunotherapies against COVID‐19. Haodong Guo, et al. Adv Ther (Weinh). 2021 May 16 ;4(8):2100044. PMC8212093, F3
Pathway figure: Promising Immunotherapies against COVID‐19
